Pathway: CDP-diacylglycerol biosynthesis
Organism: Zea mays (Maize)

Class: Phospholipid metabolism

Sub-pathway: CDP-diacylglycerol from sn-glycerol 3-phosphate
Step 2 of 3: 1-acyl-sn-glycerol-3-phosphate acyltransferase PLS1, gene PLS1, UniProt Q41745, EC 2.3.1.51
  a 1-acyl-sn-glycero-3-phosphate + an acyl-CoA = a 1,2-diacyl-sn-glycero-3-phosphate + CoA [RHEA:19709] PMID:7948871
  Location: Membrane; Multi-pass membrane protein
